An MAPK network downstream of SDF-1/CXCR4 signaling in breast CSCs
Quantitative phosphoproteomic analysis reveals system-wide signaling pathways downstream of SDF-1/CXCR4 in breast cancer stem cells. Tingfang Yi, et al. Proc Natl Acad Sci U S A. 2014 May 27;111(21):E2182-E2190. PMC4040611, F5

An MAPK network downstream of SDF-1/CXCR4 signaling in breast CSCs. The SDF-1/CXCR4–induced MAPK subnetwork shows reconstructed nested pathways with a five-tiered MAPK cascade and known dual phosphosites in MAP2K2 and ERK1. Black arrows show the known phosphorylation relationship in SDF-1/CXCR4 signaling in both. Purple arrows indicate the experimentally confirmed pathway in this study. Blue arrows indicate the known direct interaction and phosphorylation relationship in both. Green arrows represent the indirect phosphorylation relationship in the phosphoproteome. Pink arrows indicate biological function regulation. Red lines indicate dephosphorylation or inhibition. The green circle is the predicted functional complex (specific sites of the components are shown in ). The light green MAPK cascade shows the five-tiered MAPK cascade in phosphoproteome.

Text mining of the figure suggests these Homo sapiens genes: CXCR4, SOS1, PDK1, MAP4K4, MAP3K11, PTPN13, PTPN14, PTPN12, MAP2K2, PPP1CA, PAK4, RPS6KA1, MAPKAPK5, MARK3
